Regulon: NmlR regulon
Species: Shewanella oneidensis MR-1
Database: RegPrecise 3
Biological process: Carbonyl stress response
Effector: Diamide
Regulator family: MerR
Regulator locus tag: SO0082
Regulog: NmlR - Shewanellaceae
Regulator type: Transcription factor
Regulation mode: activator
Size: 1 genes in 1 operons
Method: comparative genomics reconstruction; positions are relative to the first gene's start codon

Regulated operons:
- pcaC. Site: CTTAGAGCTAACTCTAAG at -60 (score 6.8). Genes: pcaC (SO_0083): 4-carboxymuconolactone decarboxylase (EC 4.1.1.44).
